# probable major facilitator superfamily (MFS) transporter probable MFS transporter (PA0334)

Organism: Pseudomonas aeruginosa PAO1
Location: Cytoplasmic Membrane
General function: transmembrane transport
Specific function: transporter activity

## Gene Ontology
Component: plasma membrane; integral component of membrane
Function: transporter activity
Process: transmembrane transport